Compound: I-Urobilinogen
KEGG compound C05790
Also called: Mesobilirubinogen; Urobilinogen

## Properties
Formula: C33H44N4O6
Exact mass: 592.3261
Mol weight: 592.72

## Reactions
2 I-Urobilinogen + Oxygen <=> 2 Urobilin + 2 H2O (R06254)
D-Urobilinogen + 2 H+ <=> I-Urobilinogen (R06256)
I-Urobilinogen + 4 H+ <=> L-Urobilinogen (R06257)

## Pathways
Porphyrin metabolism (map00860)

## Cross-references
CAS: 14684-37-8
PubChem: 8085
ChEBI: 29026
J-GLOBAL: J710.141D
